Left side:
- N,1-di-(9Z-octadecenoyl)-sn-glycero-3-phosphoethanolamine [N,1-dioleoyl-sn-glycero-3-phosphoethanolamine(1−)]: CHEBI:85222; formula C41H77NO8P, charge -1; SMILES CCCCCCCC/C=C\CCCCCCCC(=O)NCCOP(=O)([O-])OC[C@H](O)COC(=O)CCCCCCC/C=C\CCCCCCCC
- H2O [water]: CHEBI:15377; formula H2O, charge 0; SMILES O
Right side:
- N-(9Z-octadecenoyl) ethanolamine [oleoyl ethanolamide]: CHEBI:71466; formula C20H39NO2, charge 0; SMILES CCCCCCCC/C=C\CCCCCCCC(=O)NCCO
- 1-(9Z-octadecenoyl)-sn-glycero-3-phosphate [1-oleoyl-sn-glycero-3-phosphate(2−)]: CHEBI:74544; formula C21H39O7P, charge -2; SMILES CCCCCCCC/C=C\CCCCCCCC(=O)OC[C@@H](O)COP(=O)([O-])[O-]
- H(+) [hydron]: CHEBI:15378; formula H, charge 1; SMILES [H+]
Reaction SMILES (left to right): CCCCCCCC/C=C\CCCCCCCC(=O)NCCOP(=O)([O-])OC[C@H](O)COC(=O)CCCCCCC/C=C\CCCCCCCC.[H]O[H]>>CCCCCCCC/C=C\CCCCCCCC(=O)NCCO.CCCCCCCC/C=C\CCCCCCCC(=O)OC[C@@H](O)COP(=O)([O-])[O-].[H+]
Status: approved, chemically balanced.

Enzymes curated in Swiss-Prot (5 proteins, 3 organisms):
- Homo sapiens (Human): GDPD3, Lysophospholipase D GDPD3 (Q7L5L3; physiological direction left-to-right; experimental; PMID:27637550); GDPD1, Lysophospholipase D GDPD1 (Q8N9F7; physiological direction left-to-right; experimental; PMID:27637550)
- Mus musculus (Mouse): Gdpd3, Lysophospholipase D GDPD3 (Q99LY2; physiological direction left-to-right; experimental; PMID:27637550); Gdpd1, Lysophospholipase D GDPD1 (Q9CRY7; physiological direction left-to-right; experimental; PMID:27637550)
- Rattus norvegicus (Rat): Gdpd1, Lysophospholipase D GDPD1 (Q0VGK4; physiological direction left-to-right; by similarity)

Literature: PMID:27637550

These participants make up RHEA:56460: N,1-di-(9Z-octadecenoyl)-sn-glycero-3-phosphoethanolamine + H2O = N-(9Z-octadecenoyl) ethanolamine + 1-(9Z-octadecenoyl)-sn-glycero-3-phosphate + H(+)
Specific form of: N,1-diacyl-sn-glycero-3-phosphoethanolamine + H2O = an N-acylethanolamine + a 1-acyl-sn-glycero-3-phosphate + H(+) (RHEA:53164)
